A human gene variant entry

## Variations
* mutations; OmimVar: 217030

## Networks
* Complement cascade (nt06513)

## Diseases
* Complement regulatory protein defects (H00106)
* Age-related macular degeneration (H00821)
* Atypical hemolytic uremic syndrome (H01434)
* C3 glomerulopathy (H02579)

Name of this variant: CFI mutation
KEGG variant 3426v1, Homo sapiens
Type: Loss of function
Gene: CFI  complement factor I isoform 2 preproprotein

## References
* Heiderscheit AK et al. C3 glomerulopathy: Understanding an ultra-rare complement-mediated renal disease. Am J Med Genet C Semin Med Genet 190:344-357 (2022) doi:10.1002/ajmg.c.31986
* Vyse TJ et al. The molecular basis of hereditary complement factor I deficiency. J Clin Invest 97:925-33 (1996) PMID:8613545
* Park DH et al. The Challenges and Promise of Complement Therapeutics for Ocular Diseases. Front Immunol 10:1007 (2019) doi:10.3389/fimmu.2019.01007
* Avila Bernabeu AI et al. Atypical Hemolytic Uremic Syndrome: New Challenges in the Complement Blockage Era. Nephron 144:537-549 (2020) doi:10.1159/000508920
